Mir328 (MGI:MGI:3619340)
Organism: Mus musculus
Type: Gene Ontology causal activity model

Annotated activities:
- Mir328 acts causally upstream of or within long-term synaptic potentiation [expression pattern: PMID 25858512]
Other statements:
- Mir328 (part of RISC complex) [direct assay: PMID 23185045]